MNXR193532: reaction in the MetaNetX namespace

Reaction: beta-D-Man-(1->3)-beta-D-Glc-(1->3)-alpha-D-GlcNAc-PP-Und (MNXM1132591) + dTDP-3-deoxy-3-formamido-alpha-D-fucose (MNXM1132592) = alpha-D-Fuc3NFo-(1->3)-beta-D-Man-(1->3)-beta-D-Glc-(1->3)-alpha-D-GlcNAc-PP-undecaprenol (MNXM1132593) + dTDP (MNXM152) + H(+) (MNXM1)
Mass and charge balanced.
EC numbers: 2.4.1

The same reaction in each source database:
- MetaCyc RXN-21923: dTDP-3-deoxy-3-formamido-alpha-D-fucose + beta-D-Man-(1->3)-beta-D-Glc-(1->3)-alpha-D-GlcNAc-PP-Und => dTDP + alpha-D-Fuc3NFo-(1->3)-beta-D-Man-(1->3)-beta-D-Glc-(1->3)-alpha-D-GlcNAc-PP-undecaprenol + H+
